dTDP-α-D-mycaminose biosynthesis

Source: MetaCyc pathway diagram

Processes:
1. α-D-glucopyranose 1-phosphate + dTTP + H+ <=> diphosphate + dTDP-α-D-glucose
   catalysed by: RfbA; glucose-1-phosphate thymidylyltransferase; RmlA; JadQ; RfbA (needs or is activated by Mg2+) (inhibited by UDP-D-glucose, dTDP-α-D-glucose, diphosphate, dTDP-β-L-rhamnose); OleS; MtmD; DnmL; RffH; NovV; Gtt; GerD; MegL
2. dTDP-α-D-glucose => H2O + dTDP-4-dehydro-6-deoxy-α-D-glucopyranose
   catalysed by: Gdh (needs or is activated by NAD+) (inhibited by dTDP, dTTP); NovT; MegM; dTDP-glucose 4,6-dehydratase; RmlB; MtmE; OleE; DesIV; dTDP-glucose-4,6-dehydratase; RavE; RfbB (needs or is activated by NAD+) (inhibited by TDP-6-deoxy-D-glucose, R'C(R)SH); Gdh (needs or is activated by NAD+); GerE; JadT; DnmM; RffG
3. dTDP-4-dehydro-6-deoxy-α-D-glucopyranose => dTDP-3-dehydro-6-deoxy-α-D-glucopyranose
   catalysed by: TDP-4-oxo-6-deoxy-α-D-glucose-3,4-oxoisomerase; QdtA
4. glu + dTDP-3-dehydro-6-deoxy-α-D-glucopyranose <=> 2-oxoglutarate + dTDP-3-amino-3,6-dideoxy-α-D-glucopyranose
   catalysed by: QdtB; TylB
5. dTDP-3-amino-3,6-dideoxy-α-D-glucopyranose + 2 SAM => 2 H+ + 2 SAH + dTDP-α-D-mycaminose
   catalysed by: dTDP-3-amino-3,6-dideoxy-α-D-glucopyranose N,N-dimethyltransferase

Identifier: PWY-7414
